Organism: Rattus norvegicus

Ligands in cell-cell communication lists:
1. Ccn2 (CCN family member 2): listed by ConnectomeDB2025; inferred from the human pair; PMID 22511630
2. Gzmb (Granzyme B): listed by ConnectomeDB2025; inferred from the human pair; PMID 11081635
3. Igf2 (Insulin-like growth factor 2): listed by ConnectomeDB2025; PMID 2964083, 7797478
4. Plaur (Urokinase plasminogen activator surface receptor): listed by ConnectomeDB2025; inferred from the human pair; PMID 9566979
5. Plg (Plasminogen): listed by ConnectomeDB2025; inferred from the human pair; PMID 12189157, 21273553

Receptor: Igf2r